HNRNPH2
Organism: Homo sapiens
Identifier: P55795
Protein name: Heterogeneous nuclear ribonucleoprotein H2

Regulation collected from pathway and interaction resources:
Signalling regulators without a cited paper, each acts on HNRNPH2: CDK2 [HPRD, PhosphoSite, iPTMnet, phosphoELM]
E2F4 (Transcription factor E2F4) regulates transcription of HNRNPH2 [HTRIdb; PMID 17531812]
ESR1 (Estrogen receptor) regulates transcription of HNRNPH2 [HTRIdb; PMID 18414489]
Phosphorylation at Ser104 by CDK2 [HPRD, PhosphoSite, phosphoELM]
Binding partners, no direction known: HNRNPA0 [HINT, Lit-BM-17; PMID 26496610, 22365833]; MSI2 [HuRI, IntAct; PMID 25416956, 32296183]; PLOD1 [HINT, IntAct; PMID 26496610, 33961781, 28514442]; TEKT1 [HuRI, IntAct; PMID 25416956, 32296183]

Intercellular roles and location: intracellular